gluconeogenesis I (MetaCyc pathway)

16 reactions in ModelSEED biochemistry, ordered through shared intermediates.

1. NAD + L-Malate <=> NADH + CO2 + Pyruvate
  (S)-malate:NAD+ oxidoreductase (decarboxylating), rxn00159; EC 1.1.1.38, 1.1.1.39
2. H2O + ATP + Pyruvate <=> Phosphate + AMP + Phosphoenolpyruvate + 2 H+
  ATP:pyruvate,water phosphotransferase, rxn00147; EC 2.7.9.2; dG'0 -2.5 +/- 0.0 kcal/mol (openTECR)
3. 2-Phospho-D-glycerate <=> H2O + Phosphoenolpyruvate
  2-phospho-D-glycerate hydro-lyase (phosphoenolpyruvate-forming), rxn00459; EC 4.2.1.11; dG'0 -0.8 +/- 0.3 kcal/mol (openTECR)
4. ATP + Oxaloacetate <=> ADP + CO2 + Phosphoenolpyruvate
  ATP:oxaloacetate carboxy-lyase (transphosphorylating;phosphoenolpyruvate-forming), rxn00247; EC 4.1.1.49
5. NADP + L-Malate <=> NADPH + CO2 + Pyruvate
  (S)-Malate:NADP+ oxidoreductase(oxaloacetate-decarboxylating), rxn00161; EC 1.1.1.40
6. NAD + L-Malate <=> NADH + Oxaloacetate + H+
  (S)-malate:NAD+ oxidoreductase, rxn00248; EC 1.1.1.299, 1.1.1.37; dG'0 5.6 +/- 1.1 kcal/mol (openTECR)
7. 2-Phospho-D-glycerate <=> 3-Phosphoglycerate
  2-Phospho-D-glycerate 2,3-phosphomutase, rxn01106; EC 5.4.2.1, 5.4.2.11, 5.4.2.12; dG'0 -1.4 +/- 0.2 kcal/mol (openTECR)
8. ATP + 3-Phosphoglycerate <=> ADP + 1,3-Bisphospho-D-glycerate
  ATP:3-phospho-D-glycerate 1-phosphotransferase, rxn01100; EC 2.7.2.3; dG'0 4.9 +/- 0.3 kcal/mol (openTECR)
9. NAD + Phosphate + Glyceraldehyde3-phosphate <=> NADH + H+ + 1,3-Bisphospho-D-glycerate
  D-glyceraldehyde-3-phosphate:NAD+ oxidoreductase (phosphorylating), rxn00781; EC 1.2.1.12, 1.2.1.59; dG'0 0.5 +/- 0.6 kcal/mol (openTECR)
10. beta-D-Glucose 6-phosphate <=> D-fructose-6-phosphate
  beta-D-Glucose 6-phosphate ketol-isomerase, rxn02380; EC 5.3.1.9; dG'0 0.7 +/- 0.3 kcal/mol (openTECR)
11. beta-D-Fructose 1,6-bisphosphate <=> Glycerone-phosphate + Glyceraldehyde3-phosphate
  beta-D-fructose-1,6-bisphosphate D-glyceraldehyde-3-phosphate-lyase (glycerone-phosphate-forming), rxn15116; EC 4.1.2.13; dG'0 5.6 +/- 0.5 kcal/mol (openTECR)
12. Glyceraldehyde3-phosphate <=> Glycerone-phosphate
  D-glyceraldehyde-3-phosphate aldose-ketose-isomerase, rxn00747; EC 5.3.1.1; dG'0 -1.9 +/- 0.1 kcal/mol (openTECR)
13. H2O + beta-D-Fructose 1,6-bisphosphate <=> Phosphate + beta-D-Fructose 6-phosphate
  beta-D-Fructose 1,6-bisphosphate 1-phosphohydrolase, rxn15494; EC 3.1.3.11; dG'0 -2.7 +/- 1.1 kcal/mol (openTECR)
14. beta-D-Glucose 6-phosphate <=> beta-D-Fructose 6-phosphate
  glucose-6-phosphate isomerase, rxn20522; EC 5.3.1.9; dG'0 0.7 +/- 0.3 kcal/mol (openTECR)
15. D-glucose-6-phosphate <=> beta-D-Fructose 6-phosphate
  Glucose 6 Phosphate Isomerase, rxn33838; EC 5.3.1.9; dG'0 0.7 +/- 0.3 kcal/mol (openTECR)
16. Phosphate + AMP + 2 H+ => H2O + ATP + Pyruvate
  unnamed reaction, rxn41481; EC 2.7.9.2; dG'0 -286.3 +/- 1.5 kcal/mol (dGPredictor)

Classes: Gluconeogenesis; Sugar Biosynthesis; Generation of Precursor Metabolite and Energy; Carbohydrate Biosynthesis

Contains: D-sorbitol biosynthesis I; L-malate degradation II